Automatic matches of the figure's words to Homo sapiens gene names (unchecked): DHFR, FPGS, MTHFR, CBS, GSS

Caption: Biochemical pathways of TSH and folate metabolism in Leishmania. (A) Folate and pterin metabolic pathways. (B) TSH biosynthetic pathway including selected aspects of cysteine and methionine pathways. (C) TSH-dependent peroxide reduction pathway. (D) Model for antimony resistance in Leishmania. All annotated genes involved in these pathways and their abbreviations are listed in Table and were arrayed on DNA microarrays. F, DHF, THF, B, DHB and THB correspond to Folate and Biopterin and their Dihydro and Tetrahydro forms.
Paper: Modulation of gene expression in Leishmania drug resistant mutants as determined by targeted DNA microarrays. Chantal Guimond, et al. Nucleic Acids Res. 2003 Oct 15;31(20):5886-5896. PMC219483, Figure 1
Pathway figure: Biochemical pathways of TSH and folate metabolism in Leishmania
